WT1 (WT1 transcription factor)
Homo sapiens, OmniPath curated transcription factor targets

Targets, with the resources that list them (63):
- MYB (MYB proto-oncogene, transcription factor): CollecTRI, DoRothEA, DoRothEA-A, ExTRI, GEREDB, HTRI, HTRIdb, NTNU.Curated, RegNetwork, TRED, TRRUST; PMID 7559553
- WTAP (WT1 associated protein): CollecTRI, DoRothEA, ExTRI, RegNetwork, TRED, TRRUST; PMID 17095724, 17936204
- CCN3 (cellular communication network factor 3): CollecTRI, DoRothEA, DoRothEA-A, ExTRI, RegNetwork, TFactS, TRED, TRRUST; PMID 11502835, 8622864, 9626060
- WT1 (WT1 transcription factor): CollecTRI, DoRothEA, ExTRI, FANTOM4, HTRI, HTRIdb, NTNU.Curated, RegNetwork, TRED; PMID 10406804, 10452544, 11221883, 11243407, 11299720, 12738801, 14701728, 14988020 and 25 more
- CKM (creatine kinase, M-type): CollecTRI, DoRothEA, TRRUST; PMID 8389468
- CXXC5 (CXXC finger protein 5): CollecTRI, DoRothEA, ExTRI, TRRUST; PMID 20220130
- PODXL (podocalyxin like): CollecTRI, DoRothEA, DoRothEA-A, ExTRI, HOCOMOCO, SIGNOR, TRRUST; PMID 11719225, 15155752, 19050011
- IRF8 (interferon regulatory factor 8): CollecTRI, DoRothEA, ExTRI, TRRUST; PMID 20237505
- DNMT3A (DNA methyltransferase 3 alpha): CollecTRI, DoRothEA, GOA, SIGNOR, TRRUST; PMID 23042785
- CCNE1 (cyclin E1): CollecTRI, DoRothEA, ExTRI, GEREDB, TRRUST; PMID 11919196, 16698800
- IGF2 (insulin like growth factor 2): CollecTRI, DoRothEA, DoRothEA-A, ExTRI, HOCOMOCO, HTRI, HTRIdb, NTNU.Curated, RegNetwork, TRED, TRRUST; PMID 10606246, 1323141, 7535092, 7553624, 7862533, 8119964, 8196623, 8634146 and 2 more
- SNAI2 (snail family transcriptional repressor 2): CollecTRI, DoRothEA, ExTRI, NTNU.Curated, TRRUST; PMID 17430890, 23469079
- SRY (sex determining region Y): CollecTRI, DoRothEA, ExTRI, TRRUST; PMID 11278460, 18445271, 19457926
- CDC73 (cell division cycle 73): CollecTRI, DoRothEA, ExTRI, TRRUST; PMID 24257751
- UBE2I (ubiquitin conjugating enzyme E2 I): CollecTRI, DoRothEA, RegNetwork, TRED, TRRUST; PMID 8798754
- EGFR (epidermal growth factor receptor): CollecTRI, DoRothEA, ExTRI, GEREDB, RegNetwork, TRED, TRRUST; PMID 11071895, 19014381, 19321755, 20944147, 7588596, 8827073, 9291179
- IGF1R (insulin like growth factor 1 receptor): CollecTRI, DoRothEA, DoRothEA-A, ExTRI, HTRI, HTRIdb, RegNetwork, TRED, TRRUST; PMID 10499530, 11001824, 11896622, 12444079, 15345673, 16698800, 7497000, 7791758 and 2 more
- ITGAX (integrin subunit alpha X): CollecTRI, DoRothEA, TRRUST; PMID 9484784
- CDKN1A (cyclin dependent kinase inhibitor 1A): CollecTRI, DoRothEA, ExTRI, NTNU.Curated, RegNetwork, TRED, TRRUST; PMID 10224085, 17160023, 18202757
- CAMP (cathelicidin antimicrobial peptide): CollecTRI, DoRothEA, TRRUST; PMID 12213901
- ETS1 (ETS proto-oncogene 1, transcription factor): CollecTRI, DoRothEA, DoRothEA-A, ExTRI, HTRI, HTRIdb, NTNU.Curated, TRRUST; PMID 18212735, 20842112
- PDGFA (platelet derived growth factor subunit A): CollecTRI, DoRothEA, DoRothEA-A, ExTRI, HOCOMOCO, HTRI, HTRIdb, TRRUST; PMID 1332065, 1429549, 15297375, 22902878, 7535092, 7845666, 7927908, 8415628
- ODC1 (ornithine decarboxylase 1): CollecTRI, DoRothEA, ExTRI, RegNetwork, TRED, TRRUST; PMID 10047468, 8604351
- CX3CL1 (C-X3-C motif chemokine ligand 1): CollecTRI, CytReg, DoRothEA, TRRUST; PMID 17430890
- U2AF2 (U2 small nuclear RNA auxiliary factor 2): CollecTRI, DoRothEA, TRRUST; PMID 9784496
- THBS1 (thrombospondin 1): CollecTRI, DoRothEA, ExTRI, RegNetwork, TRED, TRRUST; PMID 10340386, 15542786, 15618543
- VEGFB (vascular endothelial growth factor B): CollecTRI, DoRothEA, TRRUST; PMID 17127464
- ADGRE5 (adhesion G protein-coupled receptor E5): CollecTRI, DoRothEA, TRRUST; PMID 22313360
- SLC29A4 (solute carrier family 29 member 4): CollecTRI, ExTRI, NTNU.Curated, SIGNOR; PMID 18523561
- ABCB1 (ATP binding cassette subfamily B member 1): CollecTRI, DoRothEA, ExTRI, RegNetwork, TRED, TRRUST; PMID 10392899, 10860921, 11734301
- REN (renin): CollecTRI, ExTRI, GEREDB, SIGNOR; PMID 18496514
- AREG (amphiregulin): CollecTRI, ExTRI, SIGNOR; PMID 10490105, 14736876, 19416806
- AR (androgen receptor): CollecTRI, DoRothEA, ExTRI, FANTOM4, TRRUST; PMID 11299720
- HOXA10 (homeobox A10): CollecTRI, DoRothEA, TRRUST; PMID 23888944
- NR5A1 (nuclear receptor subfamily 5 group A member 1): CollecTRI, DoRothEA, GEREDB, RegNetwork, TRED, TRRUST; PMID 12130543, 19001523
- CD14 (CD14 molecule): CollecTRI, DoRothEA, TRRUST; PMID 9484784
- BCL2 (BCL2 apoptosis regulator): CollecTRI, DoRothEA, ExTRI, RegNetwork, TRED, TRRUST; PMID 10406804, 12644474, 16760668, 9235968
- JUNB (JunB proto-oncogene, AP-1 transcription factor subunit): CollecTRI, DoRothEA, TRRUST; PMID 17430890
- MYCN (MYCN proto-oncogene, bHLH transcription factor): CollecTRI, DoRothEA, ExTRI, GEREDB, NTNU.Curated, RegNetwork, TRED, TRRUST; PMID 10470095
- CIAO1 (cytosolic iron-sulfur assembly component 1): CollecTRI, DoRothEA, RegNetwork, TRED, TRRUST; PMID 9556563
- NDRG2 (NDRG family member 2): CollecTRI, DoRothEA, ExTRI, GEREDB, TRRUST; PMID 17688410
- EREG (epiregulin): CollecTRI, DoRothEA, TRRUST; PMID 17430890
- PLXNA1 (plexin A1): TRRUST; PMID 11502835
- VDR (vitamin D receptor): CollecTRI, DoRothEA, ExTRI, FANTOM4, TRRUST; PMID 11050081, 11373341, 11773605, 23362234
- SOD1 (superoxide dismutase 1): CollecTRI, DoRothEA, ExTRI, RegNetwork, SIGNOR, TRED; PMID 9867871
- PAX2 (paired box 2): CollecTRI, DoRothEA, DoRothEA-A, ExTRI, NTNU.Curated, RegNetwork, SIGNOR, TRED, TRRUST; PMID 19401348, 21378168, 7720589, 9738017, 9916932
- SMAD3 (SMAD family member 3): CollecTRI, DoRothEA, ExTRI, HOCOMOCO, NTNU.Curated, TRRUST; PMID 20842112
- IGF1 (insulin like growth factor 1): ARACNe-GTEx, CollecTRI, DoRothEA, ExTRI, TRRUST; PMID 7791758, 9076342
- JUN (Jun proto-oncogene, AP-1 transcription factor subunit): CollecTRI, DoRothEA, ExTRI, TRRUST; PMID 20842112, 8058069
- MYC (MYC proto-oncogene, bHLH transcription factor): CollecTRI, DoRothEA, ExTRI, FANTOM4, NTNU.Curated, RegNetwork, TRED, TRRUST; PMID 15286719, 17634147, 20842112
- KLK3 (kallikrein related peptidase 3): CollecTRI, DoRothEA, ExTRI, TRRUST; PMID 18631392
- AMH (anti-Mullerian hormone): CollecTRI, DoRothEA, ExTRI, NTNU.Curated, RegNetwork, TRED, TRRUST; PMID 10741423, 11097782, 11259267, 12151099, 12732652, 12855602, 15383177, 18445271
- CCN2 (cellular communication network factor 2): CollecTRI, DoRothEA, ExTRI, NTNU.Curated, RegNetwork, TRED, TRRUST; PMID 10973960
- STIM1 (stromal interaction molecule 1): CollecTRI, DoRothEA, ExTRI, GEREDB, TRRUST; PMID 20123987
- TBXA2R (thromboxane A2 receptor): CollecTRI, DoRothEA, DoRothEA-A, ExTRI, HTRI, HTRIdb, TRRUST; PMID 19067769
- CTCF (CCCTC-binding factor): CollecTRI, DoRothEA, TRRUST; PMID 24534946
- CYP19A1 (cytochrome P450 family 19 subfamily A member 1): CollecTRI, DoRothEA, ExTRI, GEREDB, TRRUST; PMID 12213901, 14580722
- TERT (telomerase reverse transcriptase): CollecTRI, DoRothEA, ExTRI, NTNU.Curated, RegNetwork, TRED, TRRUST; PMID 10601322, 12807729, 18754863, 20842112, 22654424
- IL2RB (interleukin 2 receptor subunit beta): CollecTRI, DoRothEA, RegNetwork, TRED, TRRUST; PMID 11960373
- VEGFA (vascular endothelial growth factor A): CollecTRI, DoRothEA, ExTRI, GEREDB, TRRUST; PMID 16572586, 17127464, 20871039, 22030397, 22172722
- NPHS1 (NPHS1 adhesion molecule, nephrin): CollecTRI, DoRothEA, DoRothEA-A, ExTRI, NTNU.Curated, RegNetwork, SIGNOR, TRED, TRRUST; PMID 15504938, 15579507, 16631587, 21980157, 23768159
- HBEGF (heparin binding EGF like growth factor): CollecTRI, DoRothEA, TRRUST; PMID 17430890, 22641673
- CDH1 (cadherin 1): CollecTRI, DoRothEA, ExTRI, RegNetwork, TRED, TRRUST; PMID 10753894, 23298185, 23945386
